Caption: The biosynthetic pathway of fungal polyketides dalmanol A (12) and acetodalmanol A (13).
Paper: Biosynthesis of Fungal Natural Products Involving Two Separate Pathway Crosstalk. Guangzhi Dai, et al. J Fungi (Basel). 2022 Mar;8(3):320. PMC8948627, F2
Pathway figure: Biosynthesis of Fungal Natural Products Involving Two Separate Pathway Crosstalk
